Organism: Homo sapiens
Source: CORUM
Purification: anti bait coimmunoprecipitation
Reference: PMID 15744309

Subunits (4):
- LIG3 (DNA ligase 3): DNA ligase 3
- PNKP (polynucleotide kinase 3'-phosphatase): Bifunctional polynucleotide phosphatase/kinase
- TDP1 (tyrosyl-DNA phosphodiesterase 1): Tyrosyl-DNA phosphodiesterase 1
- XRCC1 (X-ray repair cross complementing 1): DNA repair protein XRCC1

Complex: XRCC1-LIG3-PNK-TDP1 complex
Functions: DNA repair
Disease: TDP1 is involved in Spinocerebellar ataxia with axonal neuropathy (SCAN1).
